iIS312_Trypomastigote: *Glycine, serine and threonine metabolism
Organism: Trypanosoma cruzi Dm28c
6 reactions and 6 genes.

reaction | equation | compartment | EC | gene rule | PMID
HSK: Homoserine kinase | ATP C10H12N5O13P3 + L-Homoserine → ADP C10H12N5O10P2 + H+ + O-Phospho-L-homoserine | cytosol | 2.7.1.39 | TCDM_02119 | -
THRS: Threonine synthase | H2O + O-Phospho-L-homoserine → Phosphate + L-Threonine | cytosol | 4.2.3.1 | TCDM_05925 | - Closed in the default model.
THRTRS: Threonyl-tRNA synthetase | ATP C10H12N5O13P3 + L-Threonine + TRNA(Thr) → AMP C10H12N5O7P + Diphosphate + L-Threonyl-tRNA(Thr) | cytosol | 6.1.1.3 | TCDM_08438 | - Closed in the default model.
SERTRS: Seryl-tRNA synthetase | ATP C10H12N5O13P3 + L-Serine + TRNA(Ser) → AMP C10H12N5O7P + Diphosphate + L-Seryl-tRNA(Ser) | cytosol | 6.1.1.11 | TCDM_00585 | -
GCCa: Glycine-cleavage complex | Glycine + H+ + Lipoylprotein → S Aminomethyldihydrolipoylprotein + CO2 | cytosol | 1.4.4.2 | TCDM_10005 | -
GLYTRS: Glycyl-tRNA synthetase | ATP C10H12N5O13P3 + Glycine + TRNA(Gly) → AMP C10H12N5O7P + Glycyl-tRNA(Gly) + Diphosphate | cytosol | 6.1.1.14 | TCDM_07596 | -

Genes: TCDM_05925, TCDM_02119, TCDM_00585, TCDM_10005, TCDM_08438, TCDM_07596